Rosiglitazone (part 6 of 7)
Mus musculus, Comparative Toxicogenomics Database, MeSH D000077154

- Rosiglitazone inhibits the reaction [Lipopolysaccharides results in increased expression of PTGS2 mRNA] (PMID 11343698)
- Rosiglitazone inhibits the reaction [Toluene 2,4-Diisocyanate results in increased localization of RELA protein] (PMID 17015710)
- Rosiglitazone affects the reaction [Lipopolysaccharides affects the localization of RXRA protein] (PMID 17107731)
- Rosiglitazone inhibits the reaction [Ethanol results in decreased expression of RXRA mRNA] (PMID 20007851)
- [Dietary Fats co-treated with Rosiglitazone] results in decreased expression of SCARB1 mRNA (PMID 18276752)
- Lipopolysaccharides inhibits the reaction [Rosiglitazone results in increased expression of SCARB1 protein] (PMID 22240665)
- [Rosiglitazone co-treated with Dietary Fats] results in increased expression of SCD1 mRNA (PMID 20065507)
- 2-chloro-5-nitrobenzanilide inhibits the reaction [Rosiglitazone results in increased expression of SESN1 mRNA] (PMID 19226370)
- Rosiglitazone inhibits the reaction [Ozone results in decreased expression of SFTPB protein] (PMID 37202362)
- [Rosiglitazone co-treated with Oxygen deficiency] results in increased expression of SIRT1 protein (PMID 21113404)
- Rosiglitazone inhibits the reaction [Ethanol results in decreased expression of SIRT1 mRNA] (PMID 20007851)
- Rosiglitazone inhibits the reaction [Oxygen deficiency results in decreased expression of SIRT1 protein] (PMID 21113404)
- Metformin inhibits the reaction [Rosiglitazone results in increased activity of SLC15A1 protein] (PMID 22108913)
- Rosiglitazone inhibits the reaction [Ethanol results in decreased expression of SLC27A1 mRNA] (PMID 22173916)
- [Rosiglitazone co-treated with Sodium Glutamate] results in decreased expression of SLC2A1 mRNA (PMID 18048028)
- Rosiglitazone results in increased expression of and affects the localization of SLC2A4 protein (PMID 20026082, 21847688)
- Rosiglitazone inhibits the reaction [Oxygen deficiency results in increased phosphorylation of SMAD2 protein] (PMID 21531777)
- 2-chloro-5-nitrobenzanilide inhibits the reaction [Rosiglitazone results in increased expression of SOD2 mRNA] (PMID 19226370)
- pifithrin inhibits the reaction [Rosiglitazone results in increased expression of SOD2 protein] (PMID 19226370)
- Rosiglitazone inhibits the reaction [Calcimycin results in increased cleavage of SPTAN1 protein] (PMID 19226370)
- Rosiglitazone inhibits the reaction [Nitroprusside results in increased cleavage of SPTAN1 protein] (PMID 19226370)
- Rosiglitazone inhibits the reaction [Ethanol results in decreased expression of SREBF1 mRNA] (PMID 22173916)
- Rosiglitazone inhibits the reaction [Particulate Matter results in increased expression of STAT3 protein] (PMID 35670047)
- ethyl protocatechuate inhibits the reaction [Rosiglitazone results in increased ubiquitination of and results in increased degradation of TAFAZZIN protein] (PMID 24338020)
- Rosiglitazone inhibits the reaction [[Dietary Fats co-treated with Dietary Sugars] results in decreased expression of TFAM mRNA] (PMID 28611668)
- [Bleomycin co-treated with Rosiglitazone] results in decreased expression of TGFB1 mRNA (PMID 30033591)
- Rosiglitazone inhibits the reaction [Bleomycin results in increased expression of TGFB1 mRNA] (PMID 19147827, 30033591)
- Rosiglitazone inhibits the reaction [[Dietary Fats co-treated with Choline deficiency co-treated with Methionine deficiency] results in increased expression of TGFB1 mRNA] (PMID 18991162)
- Rosiglitazone inhibits the reaction [[Dietary Fats co-treated with Choline deficiency co-treated with Methionine deficiency] results in increased expression of TGFB1 protein] (PMID 18991162)
- Rosiglitazone inhibits the reaction [Oxygen deficiency results in increased expression of TGFB1 mRNA] (PMID 21531777)
- Rosiglitazone inhibits the reaction [Oxygen deficiency results in increased expression of TGFB1 protein] (PMID 21531777)
- Rosiglitazone inhibits the reaction [Toluene 2,4-Diisocyanate results in increased expression of TGFB1 protein] (PMID 17015710)
- Rosiglitazone inhibits the reaction [Oxygen deficiency results in increased expression of TGFB2 mRNA] (PMID 21531777)
- Rosiglitazone inhibits the reaction [Oxygen deficiency results in increased expression of TGFB3 mRNA] (PMID 21531777)
- [Rosiglitazone co-treated with Dietary Fats co-treated with Dietary Sugars] results in decreased expression of TNF mRNA (PMID 28611668)
- Rosiglitazone inhibits the reaction [Acetaminophen results in increased expression of TNF mRNA] (PMID 27866976)
- Rosiglitazone inhibits the reaction [Alloxan results in increased expression of and results in increased secretion of TNF protein] (PMID 25887267)
- Rosiglitazone inhibits the reaction [Ethanol results in increased expression of TNF mRNA] (PMID 22173916)
- Rosiglitazone inhibits the reaction [Nelfinavir results in increased expression of TNF mRNA] (PMID 15865214)
- Rosiglitazone inhibits the reaction [Ritonavir results in increased expression of TNF mRNA] (PMID 15865214)
- Rosiglitazone inhibits the reaction [Saquinavir results in increased expression of TNF mRNA] (PMID 15865214)
- Rosiglitazone promotes the reaction [[Dietary Fats co-treated with Dietary Sugars] results in decreased expression of TNF mRNA] (PMID 28611668)
- Rosiglitazone inhibits the reaction [TNFSF11 protein results in increased expression of TNFRSF11A mRNA] (PMID 22286232)
- Rosiglitazone inhibits the reaction [TNFSF11 protein results in increased expression of TNFRSF11A protein] (PMID 22286232)
- 2-chloro-5-nitrobenzanilide inhibits the reaction [Rosiglitazone results in increased expression of TRP53 protein] (PMID 19226370)
- disodium (R,R)-5-(2-((2-(3-chlorophenyl)-2-hydroxyethyl)-amino)propyl)-1,3-benzodioxole-2,3-dicarboxylate promotes the reaction [Rosiglitazone results in increased expression of UCP1 mRNA] (PMID 29910772)
- disodium (R,R)-5-(2-((2-(3-chlorophenyl)-2-hydroxyethyl)-amino)propyl)-1,3-benzodioxole-2,3-dicarboxylate promotes the reaction [Rosiglitazone results in increased expression of UCP1 protein] (PMID 29910772)
- [Rosiglitazone co-treated with Dietary Fats co-treated with Dietary Sugars] results in increased expression of UCP1 mRNA (PMID 28611668)
- Rosiglitazone inhibits the reaction [[Dietary Fats co-treated with Dietary Sugars] results in decreased expression of UCP1 mRNA] (PMID 28611668)
- [Rosiglitazone results in increased susceptibility to disodium (R,R)-5-(2-((2-(3-chlorophenyl)-2-hydroxyethyl)-amino)propyl)-1,3-benzodioxole-2,3-dicarboxylate] which results in increased expression of UCP1 mRNA (PMID 29910772)
- [Rosiglitazone results in increased susceptibility to disodium (R,R)-5-(2-((2-(3-chlorophenyl)-2-hydroxyethyl)-amino)propyl)-1,3-benzodioxole-2,3-dicarboxylate] which results in increased expression of UCP1 protein (PMID 29910772)
- [Rosiglitazone results in increased susceptibility to Norepinephrine] which results in increased expression of UCP1 mRNA (PMID 29910772)
- [Rosiglitazone results in increased susceptibility to Norepinephrine] which results in increased expression of UCP1 protein (PMID 29910772)
- [pirinixic acid co-treated with Rosiglitazone] results in increased expression of UCP2 mRNA (PMID 16306350)
- Rosiglitazone inhibits the reaction [Ethanol results in decreased expression of UCP2 mRNA] (PMID 20007851)
- Rosiglitazone inhibits the reaction [Oxygen deficiency results in decreased expression of UCP2 mRNA] (PMID 21113404)
- Rosiglitazone inhibits the reaction [Toluene 2,4-Diisocyanate results in increased expression of VCAM1 protein] (PMID 17015710)
- Rosiglitazone inhibits the reaction [Ethanol results in decreased expression of VLDLR mRNA] (PMID 22173916)

Effects on cell and tissue processes:
- Rosiglitazone results in increased adipose tissue development, in Bone Marrow Cells, Cell Line (PMID 12021203)
- Rosiglitazone results in increased adipose tissue development, in Fibroblasts, Cell Line (PMID 9543393)
- Rosiglitazone results in increased aerobic respiration, in 3T3-L1 Cells, Adipocytes, Mitochondria (PMID 32522588)
- Rosiglitazone results in increased aerobic respiration, in 3T3-L1 Cells, Adipocytes (PMID 32522588)
- Rosiglitazone inhibits the reaction [[Ascorbic Acid co-treated with beta-glycerophosphoric acid co-treated with Dexamethasone co-treated with INS protein] results in increased alkaline phosphatase activity], in Bone Marrow, Stromal Cells, Cells, Cultured (PMID 32473317)
- Rosiglitazone results in increased apoptotic process, in Decidua, Epithelial Cells (PMID 18334011)
- Rosiglitazone inhibits the reaction [[Acrolein affects arachidonic acid metabolic process] which results in increased abundance of 12-Hydroxy-5,8,10,14-eicosatetraenoic Acid], in Insulin-Secreting Cells, Cell Line (PMID 34813903)
- Rosiglitazone inhibits the reaction [[Acrolein affects arachidonic acid metabolic process] which results in increased abundance of 5-hydroxy-6,8,11,14-eicosatetraenoic acid], in Insulin-Secreting Cells, Cell Line (PMID 34813903)
- Rosiglitazone affects ATP metabolic process, in 3T3-L1 Cells, Adipocytes (PMID 32522588)
- [Rosiglitazone affects ATP metabolic process] which results in increased abundance of Adenosine Triphosphate, in 3T3-L1 Cells, Adipocytes (PMID 32522588)
- Rosiglitazone inhibits the reaction [Acetaminophen results in increased bilirubin transport], in Liver (PMID 27866976)
- Rosiglitazone inhibits the reaction [[Acetaminophen results in increased bilirubin transport] which results in increased secretion of Bilirubin], in Serum (PMID 27866976)
- [Triiodothyronine co-treated with Rosiglitazone co-treated with INS1 protein co-treated with Dexamethasone co-treated with 1-Methyl-3-isobutylxanthine] results in increased brown fat cell differentiation, in 3T3-L1 Cells (PMID 26972250)
- Rosiglitazone results in decreased cell differentiation, in Osteoblasts, Bone Marrow Cells, Cell Line (PMID 12021203)
- Rosiglitazone results in increased cell differentiation, in Bone Marrow Cells, Mesenchymal Stem Cells, Endothelial Cells (PMID 14993120)
- [Rosiglitazone co-treated with Dexamethasone co-treated with 1-Methyl-3-isobutylxanthine co-treated with INS1 protein] results in increased cell population proliferation, in 3T3-L1 Cells (PMID 34323617)
- Rosiglitazone results in decreased cell population proliferation, in Endometrium (PMID 18334011)
- Rosiglitazone promotes the reaction [[[1-Methyl-3-isobutylxanthine co-treated with INS1 protein] affects cellular lipid metabolic process] which results in increased abundance of Lipids], in 3T3-L1 Cells (PMID 34323617)
- Rosiglitazone promotes the reaction [[[Dexamethasone co-treated with 1-Methyl-3-isobutylxanthine co-treated with INS1 protein] affects cellular lipid metabolic process] which results in increased abundance of Lipids], in 3T3-L1 Cells (PMID 34323617)
- Rosiglitazone promotes the reaction [[[Dexamethasone co-treated with 1-Methyl-3-isobutylxanthine co-treated with INS1 protein] affects cellular lipid metabolic process] which results in increased abundance of Lipids], in Skull, Bone Marrow, Stromal Cells, Cell Line (PMID 34323617)
- [Rosiglitazone co-treated with Dexamethasone co-treated with 1-Methyl-3-isobutylxanthine co-treated with INS1 protein] results in increased cellular respiration, in 3T3-L1 Cells (PMID 34323617)
- Rosiglitazone results in decreased cellular response to UV-B, in NIH 3T3 Cells (PMID 30512238)
- [Rosiglitazone results in decreased cellular response to UV-B] which results in increased expression of PPARG mRNA, in NIH 3T3 Cells (PMID 30512238)
- [Rosiglitazone results in decreased cellular response to UV-B] which results in increased expression of PPARG protein, in NIH 3T3 Cells (PMID 30512238)
- Rosiglitazone inhibits the reaction [[Dietary Fats co-treated with Dietary Sugars] results in increased cholesterol biosynthetic process], in Liver (PMID 28611668)
- Rosiglitazone inhibits the reaction [Sodium Glutamate results in increased cholesterol biosynthetic process], in Plasma (PMID 18048028)
- Rosiglitazone inhibits the reaction [Alloxan affects cholesterol homeostasis], in Serum, Liver (PMID 25887267)
- Rosiglitazone promotes the reaction [INS protein results in increased establishment of protein localization to plasma membrane], in 3T3-L1 Cells (PMID 30591588)
- Rosiglitazone promotes the reaction [[INS protein results in increased establishment of protein localization to plasma membrane] which affects the localization of SLC2A4 protein], in 3T3-L1 Cells (PMID 30591588)
- [1-Methyl-3-isobutylxanthine co-treated with Rosiglitazone co-treated with Dexamethasone co-treated with INS1 protein] results in increased fat cell differentiation, in 3T3-L1 Cells (PMID 36706894)
- [1-Methyl-3-isobutylxanthine co-treated with Rosiglitazone co-treated with INS1 protein] results in increased fat cell differentiation, in 3T3-L1 Cells (PMID 39842701)
- 2-chloro-5-nitrobenzanilide inhibits the reaction [Rosiglitazone promotes the reaction [[1-Methyl-3-isobutylxanthine co-treated with Dexamethasone co-treated with INS protein] results in increased fat cell differentiation]], in 3T3-L1 Cells (PMID 30920877)
- 2-chloro-5-nitrobenzanilide inhibits the reaction [[Rosiglitazone promotes the reaction [[1-Methyl-3-isobutylxanthine co-treated with Dexamethasone co-treated with INS protein] results in increased fat cell differentiation]] which results in increased expression of FABP4 mRNA], in 3T3-L1 Cells (PMID 30920877)
- 2-chloro-5-nitrobenzanilide inhibits the reaction [[Rosiglitazone promotes the reaction [[1-Methyl-3-isobutylxanthine co-treated with Dexamethasone co-treated with INS protein] results in increased fat cell differentiation]] which results in increased expression of PCK1 mRNA], in 3T3-L1 Cells (PMID 30920877)
- 2-chloro-5-nitrobenzanilide inhibits the reaction [[Rosiglitazone promotes the reaction [[1-Methyl-3-isobutylxanthine co-treated with Dexamethasone co-treated with INS protein] results in increased fat cell differentiation]] which results in increased expression of PLAAT3 mRNA], in 3T3-L1 Cells (PMID 30920877)
- ammonium 2,3,3,3-tetrafluoro-2-(heptafluoropropoxy)-propanoate promotes the reaction [Rosiglitazone promotes the reaction [[1-Methyl-3-isobutylxanthine co-treated with INS1 protein co-treated with Dexamethasone] results in increased fat cell differentiation]], in 3T3-L1 Cells (PMID 34800597)
- [Dexamethasone co-treated with Rosiglitazone co-treated with INS1 protein] results in increased fat cell differentiation, in 3T3-L1 Cells (PMID 28625492)
- [[Dexamethasone co-treated with Rosiglitazone co-treated with INS1 protein] results in increased fat cell differentiation] which results in increased lipid biosynthetic process, in 3T3-L1 Cells (PMID 28625492)
- EGLN1 protein promotes the reaction [Rosiglitazone results in increased fat cell differentiation], in Adipocytes (PMID 24338020)
- EGLN1 protein promotes the reaction [Rosiglitazone results in increased fat cell differentiation], in Cells, Cultured (PMID 24338020)
- EGLN2 protein promotes the reaction [Rosiglitazone results in increased fat cell differentiation], in Cells, Cultured (PMID 24338020)
- EGLN2 protein promotes the reaction [Rosiglitazone results in increased fat cell differentiation], in Adipocytes (PMID 24338020)
- EGLN3 protein promotes the reaction [Rosiglitazone results in increased fat cell differentiation], in Adipocytes (PMID 24338020)
- EGLN3 protein promotes the reaction [Rosiglitazone results in increased fat cell differentiation], in Cells, Cultured (PMID 24338020)
- ethyl protocatechuate inhibits the reaction [Rosiglitazone results in increased fat cell differentiation], in Cells, Cultured (PMID 24338020)
- ethyl protocatechuate inhibits the reaction [Rosiglitazone results in increased fat cell differentiation], in Adipocytes (PMID 24338020)
- INT 131 inhibits the reaction [Rosiglitazone results in increased fat cell differentiation], in 3T3-L1 Cells (PMID 19452630)
- mansonone C inhibits the reaction [[[Dexamethasone co-treated with Rosiglitazone co-treated with INS1 protein] results in increased fat cell differentiation] which results in increased lipid biosynthetic process], in 3T3-L1 Cells (PMID 28625492)
- mansonone G analog inhibits the reaction [[[Dexamethasone co-treated with Rosiglitazone co-treated with INS1 protein] results in increased fat cell differentiation] which results in increased lipid biosynthetic process], in 3T3-L1 Cells (PMID 28625492)
- mansonone G inhibits the reaction [[[Dexamethasone co-treated with Rosiglitazone co-treated with INS1 protein] results in increased fat cell differentiation] which results in increased lipid biosynthetic process], in 3T3-L1 Cells (PMID 28625492)
- perfluorobutanesulfonic acid promotes the reaction [Rosiglitazone promotes the reaction [[1-Methyl-3-isobutylxanthine co-treated with INS1 protein co-treated with Dexamethasone] results in increased fat cell differentiation]], in 3T3-L1 Cells (PMID 34800597)
- perfluorobutyric acid affects the reaction [Rosiglitazone promotes the reaction [[1-Methyl-3-isobutylxanthine co-treated with INS1 protein co-treated with Dexamethasone] results in increased fat cell differentiation]], in 3T3-L1 Cells (PMID 34800597)
- perfluorodecanoic acid promotes the reaction [Rosiglitazone promotes the reaction [[1-Methyl-3-isobutylxanthine co-treated with INS1 protein co-treated with Dexamethasone] results in increased fat cell differentiation]], in 3T3-L1 Cells (PMID 34800597)
- perfluorohexanesulfonic acid promotes the reaction [Rosiglitazone promotes the reaction [[1-Methyl-3-isobutylxanthine co-treated with INS1 protein co-treated with Dexamethasone] results in increased fat cell differentiation]], in 3T3-L1 Cells (PMID 34800597)
- perfluorohexanoic acid promotes the reaction [Rosiglitazone promotes the reaction [[1-Methyl-3-isobutylxanthine co-treated with INS1 protein co-treated with Dexamethasone] results in increased fat cell differentiation]], in 3T3-L1 Cells (PMID 34800597)
- perfluoro-n-heptanoic acid promotes the reaction [Rosiglitazone promotes the reaction [[1-Methyl-3-isobutylxanthine co-treated with INS1 protein co-treated with Dexamethasone] results in increased fat cell differentiation]], in 3T3-L1 Cells (PMID 34800597)
- perfluoro-n-nonanoic acid promotes the reaction [Rosiglitazone promotes the reaction [[1-Methyl-3-isobutylxanthine co-treated with INS1 protein co-treated with Dexamethasone] results in increased fat cell differentiation]], in 3T3-L1 Cells (PMID 34800597)
- perfluorooctane sulfonic acid promotes the reaction [Rosiglitazone promotes the reaction [[1-Methyl-3-isobutylxanthine co-treated with INS1 protein co-treated with Dexamethasone] results in increased fat cell differentiation]], in 3T3-L1 Cells (PMID 34800597)
- perfluorooctanoic acid promotes the reaction [Rosiglitazone promotes the reaction [[1-Methyl-3-isobutylxanthine co-treated with INS1 protein co-treated with Dexamethasone] results in increased fat cell differentiation]], in 3T3-L1 Cells (PMID 34800597)
- PPARG protein affects the reaction [[Rosiglitazone promotes the reaction [[1-Methyl-3-isobutylxanthine co-treated with Dexamethasone co-treated with INS protein] results in increased fat cell differentiation]] which results in increased expression of FABP4 mRNA], in 3T3-L1 Cells (PMID 30920877)
- PPARG protein affects the reaction [[Rosiglitazone promotes the reaction [[1-Methyl-3-isobutylxanthine co-treated with Dexamethasone co-treated with INS protein] results in increased fat cell differentiation]] which results in increased expression of PCK1 mRNA], in 3T3-L1 Cells (PMID 30920877)
- PPARG protein affects the reaction [[Rosiglitazone promotes the reaction [[1-Methyl-3-isobutylxanthine co-treated with Dexamethasone co-treated with INS protein] results in increased fat cell differentiation]] which results in increased expression of PLAAT3 mRNA], in 3T3-L1 Cells (PMID 30920877)
- Rosiglitazone promotes the reaction [[1-Methyl-3-isobutylxanthine co-treated with Dexamethasone co-treated with INS protein] results in increased fat cell differentiation], in 3T3-L1 Cells (PMID 30920877)
- [Rosiglitazone promotes the reaction [[1-Methyl-3-isobutylxanthine co-treated with Dexamethasone co-treated with INS protein] results in increased fat cell differentiation]] which results in increased expression of FABP4 mRNA, in 3T3-L1 Cells (PMID 30920877)
- [Rosiglitazone promotes the reaction [[1-Methyl-3-isobutylxanthine co-treated with Dexamethasone co-treated with INS protein] results in increased fat cell differentiation]] which results in increased expression of PCK1 mRNA, in 3T3-L1 Cells (PMID 30920877)
- [Rosiglitazone promotes the reaction [[1-Methyl-3-isobutylxanthine co-treated with Dexamethasone co-treated with INS protein] results in increased fat cell differentiation]] which results in increased expression of PLAAT3 mRNA, in 3T3-L1 Cells (PMID 30920877)
- Rosiglitazone promotes the reaction [[1-Methyl-3-isobutylxanthine co-treated with INS1 protein co-treated with Dexamethasone] results in increased fat cell differentiation], in 3T3-L1 Cells (PMID 34800597)
- Rosiglitazone promotes the reaction [[Ascorbic Acid co-treated with beta-glycerophosphoric acid co-treated with Dexamethasone co-treated with INS protein] results in increased fat cell differentiation], in Bone Marrow, Stromal Cells, Cells, Cultured (PMID 32473317)
- Rosiglitazone promotes the reaction [[Dexamethasone co-treated with 1-Methyl-3-isobutylxanthine co-treated with INS protein] results in increased fat cell differentiation], in 3T3-L1 Cells (PMID 32473317)
- Rosiglitazone promotes the reaction [[Dexamethasone co-treated with 1-Methyl-3-isobutylxanthine co-treated with INS protein] results in increased fat cell differentiation], in Skull, Bone Marrow, Stromal Cells, Cell Line (PMID 32473317)
- Rosiglitazone promotes the reaction [phenylacetic acid promotes the reaction [[INS1 protein co-treated with Dexamethasone co-treated with 1-Methyl-3-isobutylxanthine] results in increased fat cell differentiation]], in 3T3-L1 Cells (PMID 26972250)
- [Rosiglitazone results in increased activity of PPARG protein] which results in increased fat cell differentiation, in Adipocytes (PMID 24338020)
- [Rosiglitazone results in increased activity of PPARG protein] which results in increased fat cell differentiation, in Cells, Cultured (PMID 24338020)
- Rosiglitazone results in increased fat cell differentiation, in Adipocytes (PMID 24338020)
- Rosiglitazone results in increased fat cell differentiation, in Cells, Cultured (PMID 24338020)
- Rosiglitazone results in increased fat cell differentiation, in 3T3 Cells (PMID 24155963)
- Rosiglitazone results in increased fat cell differentiation, in Bone Marrow, Stromal Cells, Cells, Cultured (PMID 25062436)
- Rosiglitazone results in increased fat cell differentiation, in 3T3-L1 Cells (PMID 19452630, 25863188, 37142754)
- [Rosiglitazone co-treated with Dexamethasone co-treated with 1-Methyl-3-isobutylxanthine co-treated with INS1 protein] affects fatty acid transport, in 3T3-L1 Cells (PMID 34323617)
- [[Rosiglitazone co-treated with Dexamethasone co-treated with 1-Methyl-3-isobutylxanthine co-treated with INS1 protein] affects fatty acid transport] which results in increased import of Fatty Acids, in 3T3-L1 Cells (PMID 34323617)
- Rosiglitazone inhibits the reaction [Alanine promotes the reaction [Sodium Glutamate results in increased gluconeogenesis]], in Blood (PMID 18048028)
- Rosiglitazone inhibits the reaction [Alloxan affects glucose homeostasis], in Blood (PMID 25887267)
- Rosiglitazone promotes the reaction [INS1 protein results in increased glucose import], in Muscle Fibers, Skeletal, Cell Line (PMID 31071387)
- Rosiglitazone results in increased glucose import, in Muscle Fibers, Skeletal, Cell Line (PMID 31071387)
- Rosiglitazone results in increased glucose import, in 3T3-L1 Cells, Adipocytes (PMID 30445784)
- [Rosiglitazone results in increased glucose import] which results in increased import of 2-(N-(7-nitrobenz-2-oxa-1,3-diazol-4-yl)amino)-2-deoxyglucose, in 3T3-L1 Cells, Adipocytes (PMID 30445784)
- Rosiglitazone results in increased glucose import across plasma membrane, in 3T3 Cells (PMID 25111128)
- Rosiglitazone inhibits the reaction [Acetaminophen results in decreased glutathione derivative biosynthetic process], in Liver (PMID 27866976)
- Rosiglitazone inhibits the reaction [Acetaminophen affects glutathione metabolic process], in Liver (PMID 27866976)
- Rosiglitazone inhibits the reaction [[Acetaminophen affects glutathione metabolic process] which results in decreased abundance of Glutathione], in Liver (PMID 27866976)
- Rosiglitazone inhibits the reaction [[Acrolein affects glutathione metabolic process] which results in decreased abundance of Glutathione], in Insulin-Secreting Cells, Cell Line (PMID 34813903)
- [[Troglitazone co-treated with Rosiglitazone] affects glutathione metabolic process] which results in decreased abundance of Glutathione, in Liver (PMID 31294483)
- Rosiglitazone affects glycerol metabolic process, in 3T3-L1 Cells, Adipocytes (PMID 32522588)
- [Rosiglitazone affects glycerol metabolic process] which results in increased secretion of Glycerol, in 3T3-L1 Cells, Adipocytes (PMID 32522588)
- Rosiglitazone results in decreased glycogen biosynthetic process, in Heart (PMID 18048028)
- Rosiglitazone results in increased glycolytic process, in 3T3-L1 Cells, Adipocytes (PMID 32522588)
- Rosiglitazone inhibits the reaction [[Cisplatin affects iron ion homeostasis] which results in increased abundance of Iron], in Ovary (PMID 38056807)
- Rosiglitazone affects lactate metabolic process, in 3T3-L1 Cells, Adipocytes (PMID 32522588)
- [Rosiglitazone affects lactate metabolic process] which results in increased secretion of Lactic Acid, in 3T3-L1 Cells, Adipocytes (PMID 32522588)
- Rosiglitazone promotes the reaction [Sodium Glutamate results in increased L-aspartate:2-oxoglutarate aminotransferase activity], in Plasma (PMID 18048028)
- [Dexamethasone co-treated with Rosiglitazone co-treated with INS1 protein] results in increased lipid biosynthetic process, in 3T3-L1 Cells (PMID 28625492)
- mansonone C inhibits the reaction [[Dexamethasone co-treated with Rosiglitazone co-treated with INS1 protein] results in increased lipid biosynthetic process], in 3T3-L1 Cells (PMID 28625492)
- mansonone G analog inhibits the reaction [[Dexamethasone co-treated with Rosiglitazone co-treated with INS1 protein] results in increased lipid biosynthetic process], in 3T3-L1 Cells (PMID 28625492)
- mansonone G inhibits the reaction [[Dexamethasone co-treated with Rosiglitazone co-treated with INS1 protein] results in increased lipid biosynthetic process], in 3T3-L1 Cells (PMID 28625492)
- Rosiglitazone results in increased lipid biosynthetic process, in Bone Marrow, Mesenchymal Stem Cells (PMID 29787037)
